Data on one enzyme class from the literature (BRENDA) (part 6 of 23)

Substrates and products (continued):
- dioleoylphosphatidylcholine + myo-inositol -> choline + dioleoylphosphatidylinositol (transphosphatidylation activity of mutant W187D/Y191Y/Y385R enzyme); Streptomyces antibioticus [Damnjanovic 2012]
- dioleoylphosphatidylethanolamine + H2O -> ethanolamine + 1,2-dioleoyl-sn-glycero-3-phosphatidic acid; Pseudomonas aeruginosa [Spencer 2015]
- dipalmitoyl phosphatidylcholine + H2O -> choline + phosphatidate; Paralichthys olivaceus [Jeon 2008]
- dipalmitoylphosphatidylcholine + H2O -> 1,2-dipalmitoylglycerophosphate + choline; Fragaria x ananassa, Fragaria x ananassa Duch [Yuan 2005]
- dipalmitoylphosphatidylcholine + H2O -> choline + dipalmitoylphosphatidate; Homo sapiens, Pseudomonas aeruginosa [Scott 2015]
- dipalmitoylphosphatidylcholine + H2O -> dipalmitoylglycerophosphate + choline; Rattus norvegicus, Streptomyces chromofuscus [Taki 1981, Taki 1979, Wagner 2007]
- DNA + H2O -> smaller DNA fragments (double and single stranded DNA); Salmonella enterica subsp. enterica serovar Typhimurium [Zhao 1997]
- docosahexanoylphosphatidylcholine + D-serine -> docosahexanoylphosphatidylserine + choline; Acinetobacter radioresistens, Acinetobacter radioresistens a2 [Mao 2017]
- doxorubicin + phosphatidate -> phosphatidyl-doxorubicin + H2O; Streptomyces chromofuscus [Tao 2017]
- glycerophospho-(N-palmitoyl)ethanolamine + H2O -> N-palmitoylethanolamine + ? (product: 1% of the activity with N-palmitoyl-phosphatidylethanolamine); Rattus norvegicus [Wang 2006]
- glycosylinositol phosphoceramide + H2O -> phytoceramide-1-phosphate + glycosylinositol (product: phytoceramide-1-phosphate with an alpha-hydroxy fatty acid); Arabidopsis thaliana, Brassica oleracea, Capsella bursa-pastoris [Tanaka 2013]
- L-alpha-lysophosphatidylcholine + H2O -> ? (substrate of EC 3.1.4.3); Streptomyces sp. NA684 [Matsumoto 2015]
- lysophosphatidylcholine + glycerol -> ?; Brassica oleracea var. capitata [Virto 2000]
- lysophosphatidylcholine + H2O -> choline + lysophosphatidate (about 20 times slower than reaction of phosphatidylcholine); Brassica oleracea var. capitata [Virto 2000]
- lysophosphatidylcholine + H2O -> choline + lysophosphatidic acid; Streptomyces sp. PMF [Morasso 2009]
- lysophosphatidylcholine + H2O -> monoacylglycerophosphate + choline; Brassica oleracea, Actinomadura sp., Streptomyces chromofuscus, Streptomyces hachijoensis, Oryza sativa, Streptomyces antibioticus, Streptomyces lydicus [Yang 1969, Kokusho 1987, Imamura 1979, Okawa 1974, Ueki 1995, Shimbo 1993, Shimbo 1990]
- N-acyl-phosphatidylethanolamine + H2O -> N-acylethanolamine + phosphatidate (high specificity for N-acyl-phosphatidylethanolamines without selectivity for long chain or medium chain N-acyl species); Homo sapiens, Rattus norvegicus [Wang 2006]
- N-acylphosphatidylethanolamine + H2O -> N-acylethanolamine + phosphatidate; Rattus norvegicus [Ueda 2005]
- N-arachidonoyl-phosphatidylethanolamine + H2O -> phosphatidic acid + N-arachidonoylethanolamine; Rattus norvegicus [Ueda 2001]
- n-butanol + phosphatidylcholine -> phosphatidylbutanol + choline; Arabidopsis thaliana [Krinke 2009]
- N-lauroyl-D-erythrosphingosylphosphoethanolamine + H2O -> N-[(4R,5S)-2-hydroxy-2-oxido-4-[(1E)-pentadec-1-en-1-yl]-1,3,2-dioxaphosphinan-5-yl]dodecanamide + ethanolamine; Sicarius terrosus [Lajoie 2015]
- N-lauroyl-phosphatidylethanolamine + H2O -> phosphatidic acid + N-lauroylethanolamine; Homo sapiens, Rattus norvegicus [Wang 2006]
- N-palmitoyl-lyso-phosphatidylethanolamine + H2O -> N-palmitoylethanolamine + sn-glycerol 3-phosphate (product: 4% of the activity with N-palmitoyl-phosphatidylethanolamine); Rattus norvegicus [Wang 2006]
- N-palmitoyl-phosphatidylethanolamine + H2O -> phosphatidic acid + N-palmitoylethanolamine; Rattus norvegicus, Homo sapiens, Brassica napus [Ueda 2001, Wang 2006, Profotova 2006]
- octadecylphosphocholine + L-serine -> octadecylphospho-L-serine + choline; Brassica oleracea, Streptomyces spp. [Aurich 2002]
- oleoyllysophosphatidylethanolamine + H2O -> ethanolamine + 1,2-dioleoyl-sn-glycero-3-phosphatidic acid; Pseudomonas aeruginosa [Spencer 2015]
- p-nitrophenylphosphorylcholine + H2O -> ?; Daucus carota [Sharma 2001]
- phosphatidyl-doxorubicin + H2O -> doxorubicin + phosphatidate; Homo sapiens [Tao 2017]
- phosphatidyl-p-nitrophenol + H2O -> phosphatidate + p-nitrophenol (the N-terminal HKD motif contains the catalytic nucleophile, which attacks the phosphatidyl group of the substrate); Streptomyces septatus, Streptomyces septatus TH-2 [Uesugi 2005]
- phosphatidyl-p-nitrophenol + H2O -> phosphatidic acid + p-nitrophenol; Papaver somniferum, Brassica oleracea, Streptomyces septatus, Streptomyces septatus TH-2 [Lerchner 2005, Stumpe 2007, Uesugi 2007]
- phosphatidylcholine + butanol -> phosphatidylbutanol + choline; Homo sapiens, Saccharomyces cerevisiae [Hodgkin 1999, Ella 1995]
- phosphatidylcholine + D-arabinose -> phosphatidylarabinose + choline; Streptomyces antibioticus [Shimbo 1993]
- phosphatidylcholine + D-fructose -> phosphatidylfructose + choline; Streptomyces antibioticus [Shimbo 1993]
- phosphatidylcholine + D-galactose -> phosphatidylgalactose + choline; Streptomyces antibioticus [Shimbo 1993]
- phosphatidylcholine + D-glucose -> phosphatidylglucose + choline; Streptomyces antibioticus [Shimbo 1993]
- phosphatidylcholine + D-mannose -> phosphatidylmannose + choline; Streptomyces antibioticus [Shimbo 1993]
- phosphatidylcholine + D-serine -> phosphatidylserine + choline; Acinetobacter radioresistens, Acinetobacter radioresistens a2 [Mao 2017]
- phosphatidylcholine + D-serine -> phosphatidylserine + choline (for L- and D-serine a stereoselectivity of PLD is observed); Papaver somniferum, Brassica oleracea var. capitata [Dippe 2009a]
- phosphatidylcholine + D-xylose -> phosphatidylxylose + choline; Streptomyces antibioticus [Shimbo 1993]
- phosphatidylcholine + diethyleneglycol -> phosphatidyldiethyleneglycol + choline; Streptomyces antibioticus [Shimbo 1993]
- phosphatidylcholine + diethyleneglycol monomethyl ester -> diethyleneglycol dimethyl phosphatidic acid + choline; Streptomyces antibioticus [Shimbo 1993]
- phosphatidylcholine + ethanol -> choline + phosphatidyl ethanol (PLD also performs transphosphatidylation using ethanol as phosphatidyl acceptor); Homo sapiens [Everett 2010]
- phosphatidylcholine + ethanol -> choline + phosphatidylethanol; Homo sapiens [Vorland 2008a, Vorland 2008b]
- phosphatidylcholine + ethanol -> phosphatidylethanol + choline; Citrus sinensis, Homo sapiens, Sus scrofa, Saccharomyces cerevisiae, Bos taurus [Witt 1987, Vinggaard 1995, Okamura 1994, Rumenapp 1997, Ella 1995, Salvador 1998]
- phosphatidylcholine + ethanol -> phosphatidylethanol + choline (enzyme shows also transphosphatidylation activity); Allium sativum [Khatoon 2008]
- phosphatidylcholine + ethanolamine -> phosphatidylethanolamine + choline; Citrus sinensis, Actinomadura sp., Arachis hypogaea, Homo sapiens, Sus scrofa [Witt 1987, Kokusho 1987, Tzur 1972, Vinggaard 1995, Okamura 1994, Rumenapp 1997]
- phosphatidylcholine + ethanolamine -> phosphatidylethanolamine + choline (preference of acceptor alcohols in transphosphatidylation of phosphatidylcholine: ethanolamine higher than glycerol); Papaver somniferum [Dippe 2009a]
- phosphatidylcholine + ethanolamine -> phosphatidylethanolamine + choline (preference of acceptor alcohols in transphosphatidylation of phosphatidylcholine: ethanolamine higher than glycerol higher than L-Ser); Brassica oleracea var. capitata [Dippe 2009a]
- phosphatidylcholine + ethanolamine -> phosphatidylethanolamine + choline (preference of acceptor alcohols in transphosphatidylation of phosphatidylcholine: ethanolamine higher than glycerol higher than L-serine); Papaver somniferum, Brassica oleracea var. capitata [Dippe 2009a]
- phosphatidylcholine + ethanolamine -> phosphatidylethanolamine + choline (transferase activity in presence of 4% ethanolamine); Brassica oleracea [Yang 1969]
- phosphatidylcholine + ethyleneglycol -> phosphatidylethyleneglycol + choline; Streptomyces antibioticus [Shimbo 1993]
- phosphatidylcholine + ethyleneglycol monomethyl ester -> ethyleneglycol monomethyl phosphatidic acid + choline; Streptomyces antibioticus [Shimbo 1993]
- phosphatidylcholine + glycerol -> ?; Brassica oleracea var. capitata [Virto 2000]
- phosphatidylcholine + glycerol -> phosphatidylglycerol + choline; Streptomyces lydicus, Streptomyces sp., Streptomyces sp. CS-57, Streptomyces olivochromogenes [Shimbo 1990, Simkhada 2007, Simkhada 2009b]
- phosphatidylcholine + glycerol -> phosphatidylglycerol + choline (catalyzes the transphosphatidylation of glycerol, but not that of L-serine, myo-inositol or ethanolamine); Streptomyces sp. [Simkhada 2009a]
- phosphatidylcholine + glycerol -> phosphatidylglycerol + choline (preference of acceptor alcohols in transphosphatidylation of phosphatidylcholine: ethanolamine higher than glycerol); Papaver somniferum [Dippe 2009a]
- phosphatidylcholine + glycerol -> phosphatidylglycerol + choline (preference of acceptor alcohols in transphosphatidylation of phosphatidylcholine: ethanolamine higher than glycerol higher than L-Ser); Brassica oleracea var. capitata [Dippe 2009a]
- phosphatidylcholine + glycerol -> phosphatidylglycerol + choline (preference of acceptor alcohols in transphosphatidylation of phosphatidylcholine: ethanolamine higher than glycerol higher than L-serine); Papaver somniferum, Brassica oleracea var. capitata [Dippe 2009a]
- phosphatidylcholine + H2O -> 1,2-diacylglycerophosphate + choline; Brassica oleracea, Citrus sinensis, Actinomadura sp., Rattus norvegicus, Neurospora crassa, Vigna radiata, Streptomyces chromofuscus, Streptomyces hachijoensis, Arachis hypogaea, Homo sapiens, Glycine max, Oryza sativa, Mus musculus, Saccharomyces cerevisiae, Arabidopsis sp., Ricinus communis, Spuriopimpinella brachycarpa, Vigna unguiculata, Nicotiana tabacum, Sus scrofa, Bos taurus, Streptomyces cinnamoneus, Streptomyces antibioticus, Streptomyces lydicus, Brassica napus, Papaver somniferum, Arabidopsis thaliana, Oryctolagus cuniculus, Streptomyces sp., Streptomyces sp. CS-57, Brassica juncea, Streptomyces olivochromogenes [Yang 1969, Witt 1987, Kokusho 1987, Taki 1981, Chakravarti 1981, Herman 1980, Allgyer 1979, Taki 1979, Imamura 1979, Okawa 1974, Tzur 1972, Hodgkin 1999, Vinggaard 1995, Abousalham 1995, Abousalham 1993, Ueki 1995, Pappan 1999, Min 1998, Brown 1995, Okamura 1994, Ella 1995, Salvador 1998, Ogino 1999, Shimbo 1993, Shimbo 1990]
- phosphatidylcholine + H2O -> 1,2-diacylglycerophosphate + choline; further papers [Novotna 1999, Lerchner 2005, Pappan 2004, Henage 2006, Albert 2005, Pasquare 2004, Singh 2005, Nakazawa 2006, Simkhada 2007, Khatoon 2007, Profotova 2006, Ben Ali 2007, Simkhada 2009b, Masayama 2009]
- phosphatidylcholine + H2O -> 1,2-diacylglycerophosphate + choline (high activity to the non-micelle form of phosphatidylcholine in an aequeous solution containing methanol, ethanol, isopropanol, or n-propanol. In absence of alcohol, hydrolytic activity is weak, and no transphosphatidylation activity is detected); Shewanella sp. [Tsuruta 2007]
- phosphatidylcholine + H2O -> 1,2-diacylglycerophosphate + choline (presence of phosphatidylinositol 4,5-bisphosphate and phosphatidylethanol is required); Arabidopsis thaliana [Qin 2006]
- phosphatidylcholine + H2O -> 1,2-diacylglycerophosphate + choline (ratio in rates of hydrolysis phosphatidylcholine:phosphatidylglycerol:phosphatidylserine:phosphatidylinositol is 1:0.5:0.3:0.1, isoenzyme PLD-A); Papaver somniferum [Oblozinsky 2005]
- phosphatidylcholine + H2O -> 1,2-diacylglycerophosphate + choline (ratio in rates of hydrolysis phosphatidylcholine:phosphatidylglycerol:phosphatidylserine:phosphatidylinositol is 1:0.5:0.3:0.1, isoenzyme PLD-B); Papaver somniferum [Oblozinsky 2005]
- phosphatidylcholine + H2O -> choline + ?; Arabidopsis thaliana, Vigna unguiculata [Zien 2001, El Maarouf 2000]
- phosphatidylcholine + H2O -> choline + a phosphatidate (phosphatidylcholine hydrolysis); Streptomyces racemochromogenes [Chen 2013]
- phosphatidylcholine + H2O -> choline + a phosphatidate (substrate soybean lecithin); Streptomyces mobaraensis [Zhou 2018]
- phosphatidylcholine + H2O -> choline + phosphatidate; Brassica oleracea var. capitata, Homo sapiens, Arabidopsis thaliana, Saccharomyces cerevisiae, Rattus norvegicus, Streptomyces sp., Vitis vinifera, Mus musculus, Mammalia, Helianthus annuus, Brassica juncea var. juncea [Virto 2000, Hodgkin 2000, Qin 2002, Connolly 2006, Cho 2008, Simkhada 2009a, Wan 2008, Hamdi 2008, Riebeling 2008, Moreno-Perez 2010, Li 2018, Khatoon 2015]
- phosphatidylcholine + H2O -> choline + phosphatidate (catalyzes both hydrolysis of phosphoric ester and transphosphatidylation); Tetrahymena pyriformis [Wang 2001a]
- phosphatidylcholine + H2O -> choline + phosphatidate (egg yolk lecithin); Streptomyces racemochromogenes, Streptomyces racemochromogenes 10-3 [Nakazawa 2010]
- phosphatidylcholine + H2O -> choline + phosphatidate (from egg yolk); Brassica oleracea [Tanaka 2013]
- phosphatidylcholine + H2O -> choline + phosphatidic acid; Sorghum bicolor, Homo sapiens, Silybum marianum, Arabidopsis thaliana [Monreal 2010, Wright 2008, Oliveira 2010, Park 2009, Madrid 2010, Hong 2009a]
- phosphatidylcholine + H2O -> choline + phosphatidic acid (essential role for catalysis of histidines 167 and 440 and lysines 169 and 442 of the two highly conserved HKD domains. H167 acts as the nucleophile by attacking the phosphorus atom of the phospholipidic substrates, while the conserved histidine of the C-terminal HKD domain, H440, plays a complementary role in the catalytic mechanism); Streptomyces sp. PMF [Morasso 2009]
- phosphatidylcholine + H2O -> choline + phosphatidic acid (the basal activity of PLD1 is lower than that of isozyme PLD2); Homo sapiens [Donaldson 2009]
- phosphatidylcholine + H2O -> phosphatidate + choline; Allium sativum, Streptomyces sp., Arabidopsis thaliana [Khatoon 2008, Lee 2009a, Bargmann 2009a]
- phosphatidylcholine + H2O -> phosphatidate + choline (enzyme shows the highest activity toward phosphatidylcholine and the lowest toward phosphatidylserine); Arabidopsis thaliana [Hong 2008a]
- phosphatidylcholine + H2O -> phosphatidate + choline (the order of substrates in the rates of hydrolysis is: phosphatidylcholine higher than phosphatidylglycerol equal to phosphatidylethanolamine higher than phosphatidylinositol higher than phosphatidylserine); Brassica oleracea var. capitata [Dippe 2009a]
- phosphatidylcholine + H2O -> phosphatidate + choline (the order of substrates in the rates of hydrolysis is: phosphatidylethanolamine higher than phosphatidylcholine higher than phosphatidylglycerol higher than phosphatidylinositol); Papaver somniferum [Dippe 2009a]
- phosphatidylcholine + H2O -> phosphatidate + choline (the order of substrates in the rates of hydrolysis is: phosphatidylethanolamine higher than phosphatidylglycerol equal to phosphatidylcholine higher than phosphatidylinositol higher than phosphatidylserine); Brassica oleracea var. capitata [Dippe 2009a]
- phosphatidylcholine + H2O -> phosphatidate + choline (the order of substrates in the rates of hydrolysis is: phosphatidylethanolamine higher than phosphatidylglycerol higher than phosphatidylcholine higher than phosphatidylserine higher than phosphatidylinositol); Papaver somniferum [Dippe 2009a]
- phosphatidylcholine + H2O -> phosphatidic acid + choline (a phospholipid transphosphatidylation reaction); Dictyostelium discoideum, Dictyostelium discoideum AX3 [Ray 2011]
- phosphatidylcholine + H2O hydrolytic and transphosphatylation activity; products: 1,2-diacylglycerophosphate + choline; Streptomyces sp. [Lim 2002]
- phosphatidylcholine + heptanol -> phosphatidylheptanol + choline; Saccharomyces cerevisiae [Ella 1995]
- phosphatidylcholine + hexanol -> phosphatidylhexanol + choline; Saccharomyces cerevisiae [Ella 1995]
- phosphatidylcholine + inositol -> phosphatidylinositol + choline; Streptomyces sp., Streptomyces sp. CS-57 [Simkhada 2007]
- phosphatidylcholine + L-serine -> phosphatidyl-L-serine + choline; Streptomyces sp. [Lee 2009a]
- phosphatidylcholine + L-serine -> phosphatidylserine + choline; Streptomyces sp., Streptomyces sp. CS-57, Streptomyces olivochromogenes [Simkhada 2007, Simkhada 2009b]

Enzyme: EC 3.1.4.4: phospholipase D.

References:
[Yang 1969] Yang, S.F. Phospholipase D from savoy cabbage (1969), Methods Enzymol., 14, 208-210.
[Witt 1987] Witt, W.; Yelenosky, G.; Mayer, R.T. Purification of phospholipase D from citrus callus tissue (1987), Arch. Biochem. Biophys., 259, 164-170.
[Kokusho 1987] Kokusho, Y.; Kato, S.; Machida, H.; Iwasaki, S. Purification and properties of phospholipase D from Actinomadura sp.strain no.362 (1987), Agric. Biol. Chem., 51, 2515-2524.
[Taki 1981] Taki, T.; Kanfer, J.N. Phospholipase D from rat brain (1981), Methods Enzymol., 71, 746-750.
[Chakravarti 1981] Chakravarti, D.N.; Chakravarti, B.; Chakrabarti, P. Studies on phospholipase activities in Neurospora crassa conidia (1981), Arch. Biochem. Biophys., 206, 392-402.
[Herman 1980] Herman, E.M.; Chrispeels, M.J. Characteristics and subcellular localization of phosphoplipase D and phosphatidic acid phosphatase in mung bean cotyledons (1980), Plant Physiol., 66, 1001-1007.
[Allgyer 1979] Allgyer, T.T.; Wells, M.A. Phospholipase D from savoy cabbage: purification and preliminary kinetic characterization (1979), Biochemistry, 18, 5348-5353.
[Taki 1979] Taki, T.; Kanfer, J.N. Partial purification and properties of a rat brain phospholipase (1979), J. Biol. Chem., 254, 9761-9765.
[Imamura 1979] Imamura, S.; Horiuti, Y. Purification of Streptomyces chromofuscus phospholipase D by hydrophobic affinity chromatography on palmitoyl cellulose (1979), J. Biochem., 85, 79-95.
[Okawa 1974] Okawa, Y.; Yamaguchi, T. Studies on phospholipases from Streptomyces (1974), J. Biochem., 78, 363-372.
[Tzur 1972] Tzur, R.; Shapiro, B. Purification of phospholipase D from peanuts (1972), Biochim. Biophys. Acta, 280, 290-296.
[Hodgkin 1999] Hodgkin, M.N.; Clark, J.M.; Rose, S.; Saqib, K.; Wakelam, M.J. Characterization of the regulation of phospholipase D activity in the detergent-insoluble fraction of HL60 cells by protein kinase C and small G-proteins (1999), Biochem. J., 339, 87-93.
[Vinggaard 1995] Vinggaard, A.M.; Hansen, H.S. Characterization and partial purification of phospholipase D from human placenta (1995), Biochim. Biophys. Acta, 1258, 169-176.
[Abousalham 1995] Abousalham, A.; Teissere, M.; Gardies, A.M.; Verger, R.; Noat, G. Phospholipase D from soybean (Glycine max L.) suspension-cultured cells: purification, structural and enzymatic properties (1995), Plant Cell Physiol., 36, 989-996.
[Abousalham 1993] Abousalham, A.; Riviere, M.; Teissere, M.; Verger, R. Improved purification and biochemical characterization of phospholipase D from cabbage (1993), Biochim. Biophys. Acta, 1158, 1-7.
[Ueki 1995] Ueki, J.; Morioka, S.; Komari, T.; Kumashiro, T. Purification and characterization of phospholipase D (PLD) from rice (Oryza sativa L.) and cloning of cDNA for PLD from rice and maize (Zea mays L.) (1995), Plant Cell Physiol., 36, 903-914.
[Pappan 1999] Pappan, K.; Wang, X. Molecular and biochemical properties and physiological roles of plant phospholipase D (1999), Biochim. Biophys. Acta, 1439, 151-166.
[Min 1998] Min, D.S.; Park, S.K.; Exton, J.H. Characterization of a rat brain phospholipase D isozyme (1998), J. Biol. Chem., 273, 7044-7051.
[Brown 1995] Brown, H.A.; Gutowski, S.; Kahn, R.A.; Sternweis, P.C. Partial purification and characterization of Arf-sensitive phospholipase D from porcine brain (1995), J. Biol. Chem., 270, 14935-14943.
[Okamura 1994] Okamura, S.; Yamashita, S. Purification and characterization of phosphatidylcholine phospholipase D from pig lung (1994), J. Biol. Chem., 269, 31207-31213.
[Rumenapp 1997] Rumenapp, U.; Schmidt, M.; Wahn, F.; Tapp, E.; Grannass, A.; Jakobs, K.H. Characteristics of protein-kinase-C- and ADP-ribosylation-factor-stimulated phospholipase D activities in human embryonic kidney cells (1997), Eur. J. Biochem., 248, 407-414.
[Ella 1995] Ella, K.M.; Dolan, J.W.; Meier, K.E. Characterization of a regulated form of phospholipase D in the yeast Saccharomyces cerevisiae (1995), Biochem. J., 307, 799-805.
[Zhao 1997] Zhao, Y.; Stuckey, J.A.; Lohse, D.L.; Dixon, J.E. Expression, characterization, and crystallization of a member of the novel phospholipase D family of phosphodiesterases (1997), Protein Sci., 6, 2655-2658.
[Salvador 1998] Salvador, G.A.; Giusto, N.M. Characterization of phospholipase D activity in bovine photoreceptor membranes (1998), Lipids, 33, 853-860.
[Ogino 1999] Ogino, C.; Negi, Y.; Matsumiya, T.; Nakaoka, K.; Kondo, A.; Kuroda, S.; Tokuyama, S.; Kikkawa, U.; Yamane, T.; Fukuda, H. Purification, characterization, and sequence determination of phospholipase D secreted by Streptoverticillium cinnamoneum (1999), J. Biochem., 125, 263-269.
[Shimbo 1993] Shimbo, K.; Iwasaki,Y.; Yamane, T.; Ina,K. Purification and properties of phospholipase D from Streptomyces antibioticus (1993), Biosci. Biotechnol. Biochem., 57, 1946-1948.
[Shimbo 1990] Shimbo, K.; Yano, H.; Miyamoto, Y. Purification and properties of phospholipase D from Streptomyces lydicus (1990), Agric. Biol. Chem., 54, 1189-1193.
[Novotna 1999] Novotna, Z.; Kas, J.; Daussant, J.; Sajdok, J.; Valentova, O. Purification and characterisation of rape seed phospholipase D (1999), Plant Physiol. Biochem., 37, 531-537.
[Zien 2001] Zien, C.A.; Wang, C.; Wang, X.; Welti, R. In vivo substrates and the contribution of the common phospholipase D, PLDa, to wound-induced metabolism of lipids in Arabidopsis (2001), Biochim. Biophys. Acta, 1530, 236-248.
[Ueda 2001] Ueda, N.; Liu, Q.; Yamanaka, K. Marked activation of the N-acylphosphatidylethanolamine-hydrolyzing phosphodiesterase by divalent cations (2001), Biochim. Biophys. Acta, 1532, 121-127.
[Aurich 2002] Aurich, I.; Durrschmidt, P.; Schierhorn, A.; Ulbrich-Hofmann, R. Production of octadecylphospho-L-serine by phospholipase D (2002), Biotechnol. Lett., 24, 585-590.
[Virto 2000] Virto, C.; Svensson, I.; Adlercreutz, P. Hydrolytic and transphosphatidylation activities of phospholipase D from Savoy cabbage towards lysophosphatidylcholine (2000), Chem. Phys. Lipids, 106, 41-51.
[Hodgkin 2000] Hodgkin, M.N.; Masson, M.R.; Powner, D.; Saqib, K.M.; Ponting, C.P.; Wakelam, M.J.O. Phospholipase D regulation and localization is dependent upon a phosphatidylinositol 4,5-bisphosphate-specific PH domain (2000), Curr. Biol., 10, 43-46.
[Wang 2001a] Wang, S.; Banno, Y.; Nakashima, S.; Nozawa, Y. Enzymatic characterization of phospholipase D of protozoan Tetrahymena cells (2001), J. Eukaryot. Microbiol., 48, 194-201.
[Lim 2002] Lim, S.K.; Choi, J.W.; Chung, M.H.; Lee, E.T.; Khang, Y.H.; Kim, S.D.; Nam, D.H. Production and characterization of extracellular phospholipase D from Streptomyces sp. YU100 (2002), J. Microbiol. Biotechnol., 12, 189-195.
[Qin 2002] Qin, C.; Wang, X. The Arabidopsis phospholipase D family. Characterization of a calcium-independent and phosphatidylcholine-selective PLD zeta 1 with distinct regulatory domains (2002), Plant Physiol., 128, 1057-1068.
[El Maarouf 2000] El Maarouf, H.; Carriere, F.; Riviere, M.; Abousalham, A. Functional expression in insect cells, one-step purification and characterization of a recombinant phospholipase D from cowpea (Vigna unguiculata L. Walp) (2000), Protein Eng., 13, 811-817.
[Sharma 2001] Sharma, S.; Gupta, M.N. Purification of phospholipase D from Dacus carota by three-phase partitioning and its characterization (2001), Protein Expr. Purif., 21, 310-316.
[Lerchner 2005] Lerchner, A.; Mansfeld, J.; Schaeffner, I.; Schoeps, R.; Beer, H.K.; Ulbrich-Hofmann, R. Two highly homologous phospholipase D isoenzymes from Papaver somniferum L. with different transphosphatidylation potential (2005), Biochim. Biophys. Acta, 1737, 94-101.
[Oblozinsky 2005] Oblozinsky, M.; Ulbrich-Hofmann, R.; Bezakova, L. Head group specificity of phospholipase D isoenzymes from poppy seedlings (Papaver somniferum L.) (2005), Biotechnol. Lett., 27, 181-185.
[Connolly 2006] Connolly, J.E.; Engebrecht, J. The Arf-GTPase-activating protein Gsc1p is essential for sporulation and regulates the phospholipase D Spo14p (2006), Eukaryot. Cell, 5, 112-124.
[Pappan 2004] Pappan, K.; Zheng, L.; Krishnamoorthi, R.; Wang, X. Evidence for and characterization of Ca2+ binding to the catalytic region of Arabidopsis thaliana phospholipase Dbeta (2004), J. Biol. Chem., 279, 47833-47839.
[Uesugi 2005] Uesugi, Y.; Mori, K.; Arima, J.; Iwabuchi, M.; Hatanaka, T. Recognition of phospholipids in Streptomyces phospholipase D (2005), J. Biol. Chem., 280, 26143-26151.
[Henage 2006] Henage, L.G.; Exton, J.H.; Brown, H.A. Kinetic analysis of a mammalian phospholipase D: Allosteric modulation by monomeric GTPases, protein kinase C, and polyphosphoinositides (2006), J. Biol. Chem., 281, 3408-3417.
[Albert 2005] Albert, A.P.; Piper, A.S.; Large, W.A. Role of phospholipase D and diacylglycerol in activating constitutive TRPC-like cation channels in rabbit ear artery myocytes (2005), J. Physiol., 566, 769-780.
[Ueda 2005] Ueda, N.; Okamoto, Y.; Morishita, J. N-acylphosphatidylethanolamine-hydrolyzing phospholipase D: a novel enzyme of the beta-lactamase fold family releasing anandamide and other N-acylethanolamines (2005), Life Sci., 77, 1750-1758.
[Pasquare 2004] Pasquare, S.J.; Salvador, G.A.; Giusto, N.M. Phospholipase D and phosphatidate phosphohydrolase activities in rat cerebellum during aging (2004), Lipids, 39, 553-560.
[Singh 2005] Singh, A.T.K.; Frohman, M.A.; Stern, P.H. Parathyroid hormone stimulates phosphatidylethanolamine hydrolysis by phospholipase D in osteoblastic cells (2005), Lipids, 40, 1135-1140.
[Yuan 2005] Yuan, H.; Chen, L.; Paliyath, G.; Sullivan, A.; Murr, D.P. Characterization of microsomal and mitochondrial phospholipase D activities and cloning of a phospholipase D alpha cDNA from strawberry fruits (2005), Plant Physiol. Biochem., 43, 535-547.
[Nakazawa 2006] Nakazawa, Y.; Sato, H.; Uchino, M.; Takano, K. Purification, characterization and cloning of phospholipase D from peanut seeds (2006), Protein J., 25, 212-223.
[Simkhada 2007] Simkhada, J.R.; Cho, S.S.; Lee, H.J.; Yoo, J.C. Purification and biochemical properties of phospholipase D (PLD57) produced by Streptomyces sp. CS-57 (2007), Arch. Pharm. Res., 30, 1302-1308.
[Qin 2006] Qin, C.; Li, M.; Qin, W.; Bahn, S.C.; Wang, C.; Wang, X. Expression and characterization of Arabidopsis phospholipase Dgamma 2 (2006), Biochim. Biophys. Acta, 1761, 1450-1458.
[Wagner 2007] Wagner, K.; Brezesinski, G. Phospholipase D activity is regulated by product segregation and the structure formation of phosphatidic acid within model membranes (2007), Biophys. J., 93, 2373-2383.
[Tsuruta 2007] Tsuruta, H.; Hayashi, R.; Ohkawa, H.; Ohkatsu, N.; Morimoto, M.; Nishimoto, K.; Santou, S.; Aizono, Y. Characterisitics and gene cloning of phospholipase D of the psychrophile, Shewanella sp. (2007), Biosci. Biotechnol. Biochem., 71, 2534-2542.
[Stumpe 2007] Stumpe, S.; Koenig, S.; Ulbrich-Hofmann, R. Insights into the structure of plant alpha-type phospholipase D (2007), FEBS J., 274, 2630-2640.
[Khatoon 2007] Khatoon, H.; Talat, S.; Younus, H. Identification and partial characterization of a highly active and stable phospholipase D from Brassica juncea seeds (2007), Int. J. Biol. Macromol., 40, 232-236.
[Wang 2006] Wang, J.; Okamoto, Y.; Morishita, J.; Tsuboi, K.; Miyatake, A.; Ueda, N. Functional analysis of the purified anandamide-generating phospholipase D as a member of the metallo-beta-lactamase family (2006), J. Biol. Chem., 281, 12325-12335.
[Profotova 2006] Profotova, B.; Burketova, L.; Novotna, Z.; Martinec, J.; Valentova, O. Involvement of phospholipases C and D in early response to SAR and ISR inducers in Brassica napus plants (2006), Plant Physiol. Biochem., 44, 143-151.
[Ben Ali 2007] Ben Ali, Y.; Carriere, F.; Abousalham, A. High-level constitutive expression in Pichia pastoris and one-step purification of phospholipase D from cowpea (Vigna unguiculata L. Walp) (2007), Protein Expr. Purif., 51, 162-169.
[Uesugi 2007] Uesugi, Y.; Arima, J.; Iwabuchi, M.; Hatanaka, T. C-terminal loop of Streptomyces phospholipase D has multiple functional roles (2007), Protein Sci., 16, 197-207.
[Cho 2008] Cho, E.Y.; Yun, C.H.; Chae, H.Z.; Chae, H.J.; Ahn, T. Lysophosphatidylserine-induced functional switch of human cytochrome P450 1A2 and 2E1 from monooxygenase to phospholipase D (2008), Biochem. Biophys. Res. Commun., 376, 584-589.
[Simkhada 2009a] Simkhada, J.R.; Lee, H.J.; Jang, S.Y.; Kim, J.H.; Lee, H.C.; Sohng, J.K.; Yoo, J.C. A novel low molecular weight phospholipase D from Streptomyces sp. CS684 (2009), Biores. Technol., 100, 1388-1393.
[Simkhada 2009b] Simkhada, J.R.; Lee, H.J.; Jang, S.Y.; Cho, S.S.; Park, E.J.; Sohng, J.K.; Yoo, J.C. A novel alkalo- and thermostable phospholipase D from Streptomyces olivochromogenes (2009), Biotechnol. Lett., 31, 429-435.
[Jeon 2008] Jeon, S.J.; Kim, M.S.; Ahn, S.J.; Seo, J.S.; Lim, S.U.; Sung, J.H.; Kim, N.Y.; Jeong, H.D.; Lee, H.H.; Chung, J.K. Cloning and characterization of phospholipase D from olive flounder (Paralichthys olivaceus) (2008), Fish Shellfish Immunol., 24, 542-550.
[Khatoon 2008] Khatoon, H.; Talat, S.; Younus, H. Phospholipase D from Allium sativum bulbs: A highly active and thermal stable enzyme (2008), Int. J. Biol. Macromol., 42, 380-385.
[Lee 2009a] Lee, J.S.; Bat-Ochir, M.; Demirev, A.V.; Nam, D.H. Molecular cloning of the phospholipase D gene from Streptomyces sp. YU100 and its expression in Escherichia coli (2009), J. Microbiol., 47, 116-122.
[Dippe 2009a] Dippe, M.; Ulbrich-Hofmann, R. Substrate specificity in phospholipid transformations by plant phospholipase D isoenzymes (2009), Phytochemistry, 70, 361-365.
[Hong 2008a] Hong, Y.; Pan, X.; Welti, R.; Wang, X. Phospholipase Dalpha3 is involved in the hyperosmotic response in Arabidopsis (2008), Plant Cell, 20, 803-816.
[Bargmann 2009a] Bargmann, B.O.; Laxalt, A.M.; Riet, B.; Testerink, C.; Merquiol, E.; Mosblech, A.; Reyes, A.L.; Pieterse, C.M.; Haring, M.A.; Heilmann, I.; Bartels, D.; Munnik, T. Reassessing the role of phospholipase D in the Arabidopsis wounding response (2009), Plant Cell Environ., 32, 837-850.
[Krinke 2009] Krinke, O.; Flemr, M.; Vergnolle, C.; Collin, S.; Renou, J.P.; Taconnat, L.; Yu, A.; Burketova, L.; Valentova, O.; Zachowski, A.; Ruelland, E. Phospholipase D activation is an early component of the salicylic acid signaling pathway in Arabidopsis thaliana cell suspensions (2009), Plant Physiol., 150, 424-436.
[Wan 2008] Wan, S.B.; Tian, L.; Tian, R.R.; Pan, Q.H.; Zhan, J.C.; Wen, P.F.; Chen, J.Y.; Zhang, P.; Wang, W.; Huang, W.D. Involvement of phospholipase D in the low temperature acclimation-induced thermotolerance in grape berry (2008), Plant Physiol. Biochem., 47, 504-510.
[Vorland 2008a] Vorland, M.; Holmsen, H. Phospholipase D in human platelets: presence of isoenzymes and participation of autocrine stimulation during thrombin activation (2008), Platelets, 19, 211-224.
[Vorland 2008b] Vorland, M.; Holmsen, H. Phospholipase D activity in human platelets is inhibited by protein kinase A, involving inhibition of phospholipase D1 translocation (2008), Platelets, 19, 300-307.
[Masayama 2009] Masayama, A.; Tsukada, K.; Ikeda, C.; Nakano, H.; Iwasaki, Y. Isolation of phospholipase D mutants having phosphatidylinositol-synthesizing activity with positional specificity on myo-inositol (2009), ChemBioChem, 10, 559-564.
[Monreal 2010] Monreal, J.A.; Lopez-Baena, F.J.; Vidal, J.; Echevarria, C.; Garcia-Maurino, S. Involvement of phospholipase D and phosphatidic acid in the light-dependent up-regulation of sorghum leaf phosphoenolpyruvate carboxylase-kinase (2010), J. Exp. Bot., 61, 2819-2827.
[Wright 2008] Wright, M.H.; Farquhar, M.J.; Aletrari, M.O.; Ladds, G.; Hodgkin, M.N. Identification of caspase 3 motifs and critical aspartate residues in human phospholipase D1beta and phospholipase D2alpha (2008), Biochem. Biophys. Res. Commun., 369, 478-484.
[Hamdi 2008] Hamdi, S.M.; Cariven, C.; Coronas, S.; Malet, N.; Chap, H.; Perret, B.; Salles, J.P.; Record, M. Potential role of phospholipase D2 in increasing interleukin-2 production by T-lymphocytes through activation of mitogen-activated protein kinases ERK1/ERK2 (2008), Biochim. Biophys. Acta, 1781, 263-269.
[Riebeling 2008] Riebeling, C.; Bourgoin, S.; Shields, D. Caspase cleavage of phospholipase D1 in vitro alters its regulation and reveals a novel property of the loop region (2008), Biochim. Biophys. Acta, 1781, 376-382.
[Donaldson 2009] Donaldson, J.G. Phospholipase D in endocytosis and endosomal recycling pathways (2009), Biochim. Biophys. Acta, 1791, 845-849.
[Oliveira 2010] Oliveira, T.G.; Di Paolo, G. Phospholipase D in brain function and Alzheimer's disease (2010), Biochim. Biophys. Acta, 1801, 799-805.
[Park 2009] Park, M.H.; Ahn, B.H.; Hong, Y.K.; Min, D.S. Overexpression of phospholipase D enhances matrix metalloproteinase-2 expression and glioma cell invasion via protein kinase C and protein kinase A/NF-kappaB/Sp1-mediated signaling pathways (2009), Carcinogenesis, 30, 356-365.
[Morasso 2009] Morasso, C.; Bellini, T.; Monti, D.; Bassi, M.; Prosperi, D.; Riva, S. Dispersed phantom scatterer technique reveals subtle differences in substrate recognition by phospholipase D inactive mutants (2009), ChemBioChem, 10, 639-644.
[Madrid 2010] Madrid, E.; Corchete, P. Silymarin secretion and its elicitation by methyl jasmonate in cell cultures of Silybum marianum is mediated by phospholipase D-phosphatidic acid (2010), J. Exp. Bot., 61, 747-754.
[Everett 2010] Everett, P.B.; Senogles, S.E. D3 dopamine receptor signals to activation of phospholipase D through a complex with Rho (2010), J. Neurochem., 112, 963-971.
[Hong 2009a] Hong, Y.; Zhang, W.; Wang, X. Phospholipase D and phosphatidic acid signalling in plant response to drought and salinity (2009), Plant Cell Environ., 33, 627-635.
[Ray 2011] Ray, S.; Chen, Y.; Ayoung, J.; Hanna, R.; Brazill, D. Phospholipase D controls Dictyostelium development by regulating G protein signaling (2011), Cell. Signal., 23, 335-343.
[Moreno-Perez 2010] Moreno-Perez, A.J.; Martinez-Force, E.; Garces, R.; Salas, J.J. Phospholipase Dalpha from sunflower (Helianthus annuus): cloning and functional characterization (2010), J. Plant Physiol., 167, 503-511.
[Nakazawa 2010] Nakazawa, Y.; Sagane, Y.; Kikuchi, T.; Uchino, M.; Nagai, T.; Sato, H.; Toeda, K.; Takano, K. Purification, biochemical characterization, and cloning of phospholipase D from Streptomyces racemochromogenes strain 10-3 (2010), Protein J., 29, 598-608.
[Chen 2013] Chen, S.; Xu, L.; Li, Y.; Hao, N.; Yan, M. Bioconversion of phosphatidylserine by phospholipase D from Streptomyces racemochromogenes in a microaqueous water-immiscible organic solvent (2013), Biosci. Biotechnol. Biochem., 77, 1939-1941.
[Tanaka 2013] Tanaka, T.; Kida, T.; Imai, H.; Morishige, J.; Yamashita, R.; Matsuoka, H.; Uozumi, S.; Satouchi, K.; Nagano, M.; Tokumura, A. Identification of a sphingolipid-specific phospholipase D activity associated with the generation of phytoceramide-1-phosphate in cabbage leaves (2013), FEBS J., 280, 3797-3809.
[Damnjanovic 2012] Damnjanovic, J.; Takahashi, R.; Suzuki, A.; Nakano, H.; Iwasaki, Y. Improving thermostability of phosphatidylinositol-synthesizing Streptomyces phospholipase D (2012), Protein Eng. Des. Sel., 25, 415-424.
[Scott 2015] Scott, S.; Spencer, C.; OReilly, M.; Brown, K.; Lavieri, R.; Cho, C.; Jung, D.; Larock, R.; Brown, H.; Lindsley, C. Discovery of desketoraloxifene analogues as inhibitors of mammalian, Pseudomonas aeruginosa, and NAPE phospholipase D enzymes (2015), ACS Chem. Biol., 10, 421-432 .
[Spencer 2015] Spencer, C.; Brown, H.A. Biochemical characterization of a Pseudomonas aeruginosa phospholipase D (2015), Biochemistry, 54, 1208-1218 .
[Zhou 2018] Zhou, W.B.; Gong, J.S.; Hou, H.J.; Li, H.; Lu, Z.M.; Xu, H.Y.; Xu, Z.H.; Shi, J.S. Mining of a phospholipase D and its application in enzymatic preparation of phosphatidylserine (2018), Bioengineered, 9, 80-89 .
[Tao 2017] Tao, X.; Jia, N.; Cheng, N.; Ren, Y.; Cao, X.; Liu, M.; Wei, D.; Wang, F.Q. Design and evaluation of a phospholipase D based drug delivery strategy of novel phosphatidyl-prodrug (2017), Biomaterials, 131, 1-14 .
[Lajoie 2015] Lajoie, D.M.; Roberts, S.A.; Zobel-Thropp, P.A.; Delahaye, J.L.; Bandarian, V.; Binford, G.J.; Cordes, M.H. Variable Substrate preference among phospholipase D toxins from sicariid spiders (2015), J. Biol. Chem., 290, 10994-11007 .
[Matsumoto 2015] Matsumoto, Y.; Sugimori, D. Substrate recognition mechanism of Streptomyces phospholipase D and enzymatic measurement of plasmalogen (2015), J. Biosci. Bioeng., 120, 372-379 .
[Mao 2017] Mao, X.; Liu, Q.; Qiu, Y.; Fan, X.; Han, Q.; Liu, Y.; Zhang, L.; Xue, C. Identification of a novel phospholipase D with high transphosphatidylation activity and its application in synthesis of phosphatidylserine and DHA-phosphatidylserine (2017), J. Biotechnol., 249, 51-58 .
[Li 2018] Li, B.; Duan, D.; Wang, J.; Li, H.; Zhang, X.; Zhao, B. Improving phospholipase D activity and selectivity by bio-imprinting-immobilization to produce phosphatidylglycerol (2018), J. Biotechnol., 281, 67-73 .
[Khatoon 2015] Khatoon, H.; Mansfeld, J.; Schierhorn, A.; Ulbrich-Hofmann, R. Purification, sequencing and characterization of phospholipase D from Indian mustard seeds (2015), Phytochemistry, 117, 65-75 .